PRKAA2 (Homo sapiens): relations recorded in PhosphoSitePlus

PRKAA2 changes the state of ACACA [PMID 11052978, 14985505, 15024086, 15107497, 15371448, 15383373 and 122 more]; PARP1 [PMID 20068231, 21145922, 23186163, 23312004, 23382195, 24100277 and 4 more].
PRKAA2 controls phosphorylation of ACACA [PMID 11052978, 14985505, 15024086, 15107497, 15371448, 15383373 and 122 more]; ARMC10 [PMID 20068231, 20164059, 20166139, 22617229, 23186163, 23312004 and 9 more]; BAIAP2 [PMID 18669648, 19664994, 19664995, 20071362, 20686112, 21282462 and 21 more]; CDC27 [PMID 22137581, 22617229, 23186163]; CHKA [PMID 35463311]; DUSP1 [PMID 25799226]; EEF2K [PMID 14709557, 22669845, 23182879]; FOXO3 [PMID 17711846, 22137581, 22474372, 23186163, 23312004, 23749302 and 4 more]; GLI1 [PMID 26190112, 26603838, 26843621, 28562331, 28735864, 29662197 and 2 more]; GSDME [PMID 24719451, 30976076, 37460805]; HAS2 [PMID 21228273, 30394292]; HDAC5 [PMID 11081517, 15728188, 16584705, 16980613, 18184930, 18332134 and 31 more]; HIPK2 [PMID 23871434]; IKBKB [PMID 9346484, 10022904, 10195894, 10823818, 11325957, 11460167 and 46 more]; KLC4 [PMID 18212344, 18220336, 18452278, 18669648, 19276368, 19351860 and 45 more]; MFF [PMID 23749302, 24719451, 27251275, 30631047, 34010649, 36481655]; MYC [PMID 11018017, 21712546, 22025562, 23749302, 25159151, 27184836 and 2 more]; PAK2 [PMID 19876919, 20736484, 22137581, 22322096, 23186163, 23312004 and 6 more]; PARP1 [PMID 20068231, 23186163, 23312004, 23382195, 25159151]; PDHA1 [PMID 18220336, 19276368, 19367720, 20044836, 20068231, 20164059 and 25 more]; PHF2 [PMID 21552520, 21983960, 23186163, 25159151, 25814448, 25850435 and 2 more]; PINK1 [PMID 22910362, 23754282, 24189060, 25527497, 27302064, 29284690 and 1 more]; PLD1 [PMID 20231899, 23186163, 24719451]; PPP1R12C [PMID 19413330, 19648646, 21983960, 22137581, 22617229, 23186163 and 9 more]; PROX1 [PMID 20166139, 22617229, 23749302, 24117733, 24349301, 27251275 and 1 more].
PRKAA2 controls phosphorylation of REEP1 [PMID 19690332, 21712546, 22617229, 22673903, 23186163, 24349301 and 6 more]; REEP2 [PMID 20686112, 21983960, 23749302, 27184836, 27251275, 30631047]; RPTOR [PMID 18439900, 20169205, 20227367, 20354225, 21460621, 21460630 and 21 more]; SIRT1 [PMID 22728651, 24959379, 30517871]; TBC1D1 [PMID 17995453, 20701589, 20736484, 20837646, 21454505, 21722762 and 24 more]; TFAP2A [PMID 22561688, 27391154]; TP53BP1 [PMID 17287340, 18452278, 20815410, 21413766, 21712546, 21983960 and 14 more].
PRKAA2 has its phosphorylation controlled by ATM [PMID 12391032, 12413941, 15312046, 15371448, 15465812, 15967841 and 131 more]; CAMKK2 [PMID 8779952, 11018120, 11797013, 12391032, 12413941, 14511394 and 143 more]; FYN [PMID 27626315]; MAP3K7 [PMID 12391032, 12413941, 15312046, 15371448, 15465812, 15967841 and 131 more]; PLK1 [PMID 12391032, 12413941, 15312046, 15371448, 15465812, 15967841 and 131 more]; SRC [PMID 34673141]; STK11 [PMID 8779952, 11018120, 11797013, 12391032, 12413941, 14511394 and 144 more]; STK24 [PMID 12391032, 12413941, 15312046, 15371448, 15465812, 15967841 and 131 more].
PRKAA2 has its state changed by STK11 [PMID 8779952, 11018120, 11797013, 12391032, 12413941, 14511394 and 144 more].